# RNA binding protein fox-1
KEGG ortholog K14946
Symbol: RBFOX, FOX

[Functional classification]
* KEGG Orthology (KO) > Brite Hierarchies > Protein families: genetic information processing > Spliceosome
* Spliceosome > Other splicing related proteins > Spliceosome associated proteins (SAPs) > RNA binding proteins (RBPs)

[Genes in model organisms]
* Homo sapiens (human): RBFOX3, RBFOX2, RBFOX1
* Mus musculus (house mouse): Rbfox1, Rbfox3, Rbfox2
* Drosophila melanogaster (fruit fly): Rbfox1
* Caenorhabditis elegans (nematode): asd-1, fox-1, spn-4
* Rattus norvegicus (rat): Rbfox3, Rbfox1, Rbfox2
* Danio rerio (zebrafish): rbfox3a, rbfox2, rbfox1l, rbfox1, rbfox3b

[References]
* Han J et al. SR proteins induce alternative exon skipping through their activities on the flanking constitutive exons. Mol Cell Biol 31:793-802 (2011) doi:10.1128/MCB.01117-10
* Underwood JG et al. Homologues of the Caenorhabditis elegans Fox-1 protein are neuronal splicing regulators in mammals. Mol Cell Biol 25:10005-16 (2005) doi:10.1128/MCB.25.22.10005-10016.2005
